Gm614 mouse PMID:33193409
Organism: Mus musculus
Type: Gene Ontology causal activity model

Steps, upstream to downstream:
1. activity of Gm614 [mutant phenotype: PMID 33193409]
   is causally upstream of or within step 2 (cell death) [mutant phenotype: PMID 33193409]
2. cell death
   occurs in: germinal center B cell [PMID 33193409]
3. activity of Gm614 [mutant phenotype: PMID 33193409]
   is causally upstream of or within step 4 (gene expression) [mutant phenotype: PMID 33193409]
4. gene expression
   occurs in: germinal center B cell [PMID 33193409]
5. activity of Gm614 [mutant phenotype: PMID 33193409]
   is causally upstream of or within step 6 (transcription by RNA polymerase II) [mutant phenotype: PMID 33193409]
6. transcription by RNA polymerase II
   occurs in: germinal center B cell [PMID 33193409]
7. RNA polymerase II cis-regulatory region sequence-specific DNA binding, enabled by Gm614 [direct assay: PMID 33193409]
Other statements:
- Gm614
- germinal center B cell
- molecular_function
- transcription by RNA polymerase II

Gene products: Gm614